Automatic matches of the figure's words to Homo sapiens gene names (unchecked): RACK1, DAPK1, PDK1, AKT1, AKT2, SGK1, TPH1

Caption: Diverse tissues participate in host defence in Caenorhabditis elegans. (a) The intestine (yellow) is a major immune organ. In it, insulin signalling regulates DAF-16/FOXO, a transcription factor involved in stress responses. A novel putative receptor, follicle stimulating hormone receptor (FSHR-1), acts in the intestine to presumably regulate signal transduction cascades that control the expression of pathogen-induced genes. A signalling pathway originating in diacylglycerol (DAG), produced presumably by phospholipase C, involves the protein kinase C homologue TPA-1 and the protein kinase D homologue DKF-2 to activate the PMK-1/p38 mitogen-activated protein kinase (MAPK) cascade that controls host defence genes. A parallel pathway, including MEK-1 and the protein phosphatase VHP-1, modulates PMK-1 activity. (b) In the hypodermis, an epidermal tissue in C. elegans, a non-canonical transforming growth factor (TGF)-β signalling pathway downstream of the heterodimeric TGF-β receptor formed by DAF-4 and SMA-6 regulates the SMAD homologue SMA-3 to control expression of caenacin genes (CNC) during infection with Drechmeria coniospora. In parallel, a pathway involving RACK-1 and GPA-12 (subunits of heterotrimeric G proteins), PLC-3 and EGL-8 (phospholipase C homologues), TPA-1 and PKC-3 (protein kinase C homologues), the Tribbles-like kinase NIPI-3 and the PMK-1 cassette regulates the expression of neuropeptide-like peptides (NLP) also during D. coniospora infection. In this pathway, the death-associated protein kinase (DAPK-1) regulates the PMK-1 cascade negatively at the level of or upstream of the protein scaffold TIR-1 (Toll, interleukin receptor). (c) In neurones, secretion of insulin INS-7 down-regulates DAF-16 in the intestine. Secretion of TGF-β DBl-1 regulates the SMA-3 in the hypodermis. Also, a poorly understood pathway including TIR-1, NSY-1 and SEK-1 regulates the production of serotonin via TPH-1; this PMK-1-independent pathway thus controls the aversive learning behaviour following infection. (d) It remains unknown where the BAR-1/β-catenin–EGL-5/HOX pathway controlling host response gene induction is required. Similarly, the locus of CED-1 activity for the induction of non-canonical unfolded protein response (UPR) genes remains to be determined.
Paper: 99th Dahlem Conference on Infection, Inflammation and Chronic Inflammatory Disorders: Caenorhabditis elegans as a model to study tissues involved in host immunity and microbial pathogenesis. J E Irazoqui, et al. Clin Exp Immunol. 2010 Apr;160(1):48-57. PMC2841835, Fig. 1
Pathway figure: Host defence signaling pathways in Caenorhabditis elegans model
